Organism: Homo sapiens

Regulation collected from pathway and interaction resources:
AR (Androgen receptor) regulates transcription of [this gene product] [HTRIdb; PMID 20610535]
FOXP3 (Forkhead box protein P3) regulates transcription of [this gene product] [HTRIdb; PMID 20554955]

Intercellular roles and location: intracellular

Target: GOLGA8A
Identifier: A7E2F4
Protein name: Golgin subfamily A member 8A